Category: Pseudopelade
Organism: Homo sapiens
Source: DisGeNet, disease

Members (13):
- ABCC2, AR, BRD4, CRH, HR, MTHFR, PARP1, SRD5A2, SUPV3L1, TNFRSF10A, VDR, ZDHHC13, ZFP36